MNXR101844: Beta-N-acetylhexosaminidase A, lysosomal

Reaction: N-acetyl-D-glucosamine + sulfate + Keratan sulfate I, degradation product 35 = Keratan sulfate I, degradation product 33 + 2 H2O
Not balanced or not checked.
Compounds:
- N-acetyl-D-glucosamine (MNXM1105935; chebi:506227), C8H15NO6, charge 0, SMILES CC(=O)N[C@H]1C(O)O[C@H](CO)[C@@H](O)[C@@H]1O
- sulfate (MNXM58; chebi:16189), O4S, charge -2, SMILES O=S(=O)([O-])[O-]
- Keratan sulfate I, degradation product 35 (MNXM8801; biggM:ksi_deg35)
- Keratan sulfate I, degradation product 33 (MNXM8800; biggM:ksi_deg33)
- H2O (WATER; mnx:WATER), H2O, charge 0, SMILES [H]O[H]

The same reaction in each source database:
- BiGG NACHEXA18ly (Beta-N-acetylhexosaminidase A, lysosomal): N-Acetyl-D-glucosamine + H+ + Keratan sulfate I, degradation product 35 + Sulfate = 2 H2O H2O + Keratan sulfate I, degradation product 33
